# Chromodomain-helicase-DNA-binding protein 9 (gene CHD9, UniProt Q3L8U1, HMDBP11646, locus 16q12.2); also called CHD-9, ATP-dependent helicase CHD9, Chromatin-related mesenchymal modulator, Chromatin-remodeling factor CHROM1, Kismet homolog 2, PPAR-alpha-interacting complex protein 320 kDa, Peroxisomal proliferator-activated receptor A-interacting complex 320 kDa protein, CReMM

Organism: Homo sapiens
EC: 3.6.4.-
Specific function: Acts as a transcriptional coactivator for PPARA and possibly other nuclear receptors. Proposed to be a ATP-dependent chromatin remodeling protein. Has DNA-dependent ATPase activity and binds to A/T-rich DNA. Associates with A/T-rich regulatory regions in promoters of genes that participate in the differentiation of progenitors during osteogenesis (By similarity).

## Associated metabolites
Adenosine triphosphate; Water; ADP; Phosphate

## Gene Ontology
Biological process: chromatin modification; transcription, DNA-dependent; regulation of transcription, DNA-dependent; cellular lipid metabolic process; small molecule metabolic process
Cellular component: nucleoplasm; cytoplasm
Molecular function: DNA binding; helicase activity; ATP binding